P4HA2-AS1 (Homo sapiens): relations recorded in Comparative Toxicogenomics Database

P4HA2-AS1 is affected by 17beta-estradiol [PMID 31614463]; aristolochic acid A [PMID 33212167]; propofol [PMID 35238236]; tebuconazole [PMID 30458266].